Cnr1 (MGI:MGI:104615)
GO-CAM causal activity model. Organism: Mus musculus.

Annotated activities:
- Cnr1 acts causally upstream of or within axonal fasciculation (occurs in telencephalon) [PMID 20962221]
- Cnr1 acts causally upstream of or within glucose homeostasis [PMID 23954414]
Other statements:
- Cnr1 (located in axon (part of cerebral cortex)) [PMID 20962221]
- Cnr1 (located in axon (part of thalamus)) [PMID 20962221]
- Cnr1 (located in growth cone (part of cerebral cortex)) [PMID 20962221]